Category: Gait, Drop Foot
Organism: Homo sapiens
Source: DisGeNet, disease

Members (3):
L1CAM, SOD1, TTC19